MRL1 (SGD:S000006283)
GO-CAM causal activity model. Organism: Saccharomyces cerevisiae S288C.

Annotated activities:
- MRL1 acts in vacuolar transport [PMID 11470415]
- MRL1 has signal sequence receptor activity [PMID 11470415]
Other statements:
- MRL1 (located in cytoplasm) [PMID 11914276]
- MRL1 (located in late endosome) [PMID 11470415]